adenosine(1832) in 18S rRNA + S-adenosyl-L-methionine = N(6)-methyladenosine(1832) in 18S rRNA + S-adenosyl-L-homocysteine + H(+)
Rhea reaction RHEA:62612

Left side:
- adenosine(1832) in 18S rRNA: GENERIC:16144; reactive part AMP residue (CHEBI:74411, position 1832)
- S-adenosyl-L-methionine [S-adenosyl-L-methionine zwitterion]: CHEBI:59789; formula C15H23N6O5S, charge 1; SMILES C[S+](CC[C@H]([NH3+])C(=O)[O-])C[C@H]1O[C@@H](n2cnc3c(N)ncnc32)[C@H](O)[C@@H]1O
Right side:
- N(6)-methyladenosine(1832) in 18S rRNA: GENERIC:16145; reactive part N(6)-methyladenosine 5'-phosphate residue (CHEBI:74449, position 1832)
- S-adenosyl-L-homocysteine [S-adenosyl-L-homocysteine zwitterion]: CHEBI:57856; formula C14H20N6O5S, charge 0; SMILES Nc1ncnc2c1ncn2[C@@H]1O[C@H](CSCC[C@H]([NH3+])C(=O)[O-])[C@@H](O)[C@H]1O
- H(+) [hydron]: CHEBI:15378; formula H, charge 1; SMILES [H+]
Reaction SMILES (left to right): *O[C@H]1[C@@H](O)[C@H](N2C=NC3=C2N=CN=C3N)O[C@@H]1COP(*)(=O)[O-].C[S+](CC[C@H]([NH3+])C(=O)[O-])C[C@H]1O[C@@H](N2C=NC3=C2N=CN=C3N)[C@H](O)[C@@H]1O>>*O[C@H]1[C@@H](O)[C@H](N2C=NC3=C(NC)N=CN=C32)O[C@@H]1COP(*)(=O)[O-].NC1=NC=NC2=C1N=CN2[C@@H]1O[C@H](CSCC[C@H]([NH3+])C(=O)[O-])[C@@H](O)[C@H]1O.[H+]
Status: approved, chemically balanced.
Gene Ontology function: GO:0008988 rRNA (adenine-N6-)-methyltransferase activity
Specific form of: adenosine in rRNA + S-adenosyl-L-methionine = N(6)-methyladenosine in rRNA + S-adenosyl-L-homocysteine + H(+) (RHEA:58728)

Enzymes curated in Swiss-Prot (3 proteins, 3 organisms):
- Homo sapiens (Human): METTL5, rRNA N(6)-adenosine-methyltransferase METTL5 (Q9NRN9; physiological direction left-to-right; experimental; PMID:31328227, PMID:32217665, PMID:33357433, PMID:33428944, PMID:35033535)
- Mus musculus (Mouse): Mettl5, rRNA N(6)-adenosine-methyltransferase METTL5 (Q8K1A0; physiological direction left-to-right; experimental; PMID:32783360)
- Danio rerio (Zebrafish) (Brachydanio rerio): mettl5, rRNA N(6)-adenosine-methyltransferase METTL5 (F1QVR8; physiological direction left-to-right; by similarity)

Literature: PMID:31328227
